hippuristanol
Homo sapiens, Comparative Toxicogenomics Database, MeSH C510125

Effects on cell and tissue processes:
- hippuristanol results in increased stress granule assembly, in HEK293 Cells (PMID 23824327)
- hippuristanol results in decreased translation, in HEK293 Cells (PMID 23824327)
